Rae1 (MGI:MGI:1913929)
GO-CAM causal activity model. Organism: Mus musculus.

Annotated activities:
- Rae1 acts causally upstream of or within obsolete cellular response to organic cyclic compound (occurs in T cell) [direct assay: PMID 11567106]